Intermittent and Periodic Fasting, Hormones, and Cancer Prevention
Intermittent and Periodic Fasting, Hormones, and Cancer Prevention. Giulia Salvadori, et al. Cancers (Basel). 2021 Sep;13(18):4587. PMC8472354, F1

Conserved nutrient signaling pathways in yeast, worms, flies and mammals. A schematic model of the conserved nutrient-signaling pathways that regulate stress response mechanisms, DNA damage, longevity and cancer in different model organisms []. In Saccharomyces cerevisiae, glucose and amino acids activate Ras/AC/PKA and TOR/Sch9 pathways, respectively. Their activation leads to serine-threonine kinase Rim15 inhibition and consequently to a lowering in Msn2/Msn4 stress resistance transcription factors. These mechanisms promote aging in part by decreasing cell stress response and repair thus increasing DNA damage []. In Caenorhabditis elegans, insulin/IGF-1 receptor like (daf-2) signaling, through the activation of AKT/PKB pathway, inactivates the Forkhead FoxO transcription factor daf-16, which is involved in the regulation of genes implicated in the cellular stress response and protection against free radicals. As in yeast, also in worms, amino acids can activate the TOR/S6K pathway, accelerating the aging process []. Analogously to worms, in Drosophila melanogaster growth factors and amino acids activate AKT/PKB and TOR/S6K pathways, respectively []. The activation of TOR/S6K, PI3K/AKT and Ras/AC/PKA pathways, mediated by glucose, amino acids and IGF-1 like signaling, is also maintained in rodents and other mammals, suggesting that these nutrient-sensing pathways, involved in longevity and stress-response mechanisms, are conserved, in part, from the simplest model organism to humans [,].

Candidate Caenorhabditis elegans genes, from OCR of the figure and alias matching: gpr-1, ras-2, hif-1, age-1, daf-16
Candidate Drosophila melanogaster genes, from OCR of the figure and alias matching: tor, mTor, Rim, longevity, S6k, ac, ras
